Reaction: L-Aspartyl-L-lysine <-> L-Aspartyl-D-lysine (SABIO-RK)

Bacillus cereus: Acting on amino acids and derivatives (EC 5.1.1), BC_0371 (Q81IL5). Source: Prediction and assignment of function for a divergent N-succinyl amino acid racemase (PMID 17603539).
  - L-Aspartyl-L-lysine => L-Aspartyl-D-lysine; cofactor Mg2+; recombinant; pH 8, 25 °C; Km(L-Aspartyl-L-lysine) 0.0039 M, kcat/Km(L-Aspartyl-L-lysine) 1100 M^-1 s^-1, kcat 4.3 s^-1, concentration(Mg2+) 0.01 M